Regulon: LiuR regulon
Organism: Erythrobacter sp. NAP1
Source: RegPrecise 3
Regulator type: Transcription factor
Regulation mode: repressor
Size: 19 genes in 9 operons
Method: comparative genomics reconstruction; positions are relative to the first gene's start codon
Biological process: Branched-chain amino acid degradation
Regulator family: MerR
Regulator locus tag: NAP1_05180
Regulog: LiuR - Sphingomonadales

Regulated operons:
Operon acdB-NAP1_15388
  Site: CTTTACGGATACGTCAAC at -52 (score 5.5)
  acdB (NAP1_15383): 3-ketoacyl-CoA thiolase (EC 2.3.1.16) @ Acetyl-CoA acetyltransferase (EC 2.3.1.9)
  NAP1_15388: Acetyl-CoA acetyltransferase
Operon etfB-etfA
  Sites: CTTGACGTTTACGTAAAC at -104 (score 6); GTTTACGTAAACGCAAGC at -98 (score 5.7)
  etfB (NAP1_12578): Electron transfer flavoprotein, beta subunit
  etfA (NAP1_12583): Electron transfer flavoprotein, alpha subunit
Operon acdQ-NAP1_10027-acdP-NAP1_10017
  Sites: AATGACGATAACGTAAGC at -61 (score 4.5); GATAACGTAAGCGTCAAC at -55 (score 5)
  acdQ (NAP1_10032): Acyl-CoA dehydrogenases
  NAP1_10027: GTPases - Sulfate adenylate transferase subunit 1
  acdP (NAP1_10022): Acyl-CoA dehydrogenase family protein
  NAP1_10017: short-chain dehydrogenase/reductase SDR
Operon NAP1_01850
  Site: CTTGACGTTTGCGTAAGC at -37 (score 5.6)
  NAP1_01850: Acyl-CoA thioesterase II (EC 3.1.2.-)
Operon NAP1_08185
  Site: GTTTACGCGAGCGTAAAG at -70 (score 5.4)
  NAP1_08185: Possible 3-oxo-(Acyl) acyl carrier protein reductase
Operon acdA3-NAP1_00610
  Site: GTTTACGTAAACGGGAAG at -32 (score 5.3)
  acdA3 (NAP1_00605): 3-ketoacyl-CoA thiolase (EC 2.3.1.16) @ Acetyl-CoA acetyltransferase (EC 2.3.1.9)
  NAP1_00610: 3-hydroxyacyl-CoA dehydrogenase [isoleucine degradation] (EC 1.1.1.35)
Operon fpr-NAP1_09242-acdH3
  Site: GTTGACGGACACGTCACC at -60 (score 4.9)
  fpr (NAP1_09247): Flavodoxin reductases (ferredoxin-NADPH reductases) family 1
  NAP1_09242: hypothetical protein
  acdH3 (NAP1_09237): Acyl-CoA dehydrogenase, short-chain specific (EC 1.3.99.2)
Operon acdA-NAP1_15373
  Site: GTTGACGTATCCGTAAAG at -90 (score 5.6)
  acdA (NAP1_15378): Enoyl-CoA hydratase (EC 4.2.1.17)
  NAP1_15373: Butyryl-CoA dehydrogenase (EC 1.3.99.2)
Operon liuR-acdH
  Sites: CTTGACGTTCACGTAAAG at -36 (score 5.8); GTTCACGTAAAGGTAAAG at -30 (score 5.4)
  liuR (NAP1_05180): Predicted transcriptional regulator LiuR of leucine degradation pathway, MerR family
  acdH (NAP1_05185): Acyl-CoA dehydrogenase (EC 1.3.99.3)
